Organism: Homo sapiens

Regulation collected from pathway and interaction resources:
AR (Androgen receptor) regulates transcription of [this gene product] [HTRIdb; PMID 20610535]
FOXP3 (Forkhead box protein P3) regulates transcription of [this gene product] [HTRIdb; PMID 20554955]
Binding partners, no direction known: ABL1 [DOMINO, SPIKE; PMID 17474147]; BIN1 [BioGRID, DOMINO, HINT, HPRD, IntAct, Lit-BM-17, SPIKE; PMID 35241726, 12972505, 35271311, 32552912]; CD2AP [ELM, HINT; PMID 26296892]; CRK [DOMINO, Lit-BM-17, SPIKE; PMID 17474147, 25814554]; FYN [DOMINO, SPIKE; PMID 17474147]; GRB2 [DOMINO, SPIKE; PMID 17474147]; NCK1 [DOMINO, SPIKE; PMID 17474147]; PLCG1 [DOMINO, InnateDB, IntAct, Lit-BM-17, SPIKE; PMID 17474147]; RAB5B [HPRD, Lit-BM-17; PMID 12972505]; RAB5C [HINT, HPRD; PMID 11733506, 12972505]; SRC [DOMINO, SPIKE; PMID 17474147]

Intercellular roles and location: intracellular

Target: RIN3
Identifier: Q8TB24
Protein name: Ras and Rab interactor 3